Caption: — (A) Schematic diagram showing the biosynthetic and degradative pathways of ecdysteroids in arthropods (; for details, refer to the main text); (B) summary of the presence of ecdysteroid biosynthetic, inactivation, and signaling pathway genes in the investigated arthropods. “+” denotes presence and “−” represents the absence of supporting evidence. Nvd: neverland.
Paper: How Did Arthropod Sesquiterpenoids and Ecdysteroids Arise? Comparison of Hormonal Pathway Genes in Noninsect Arthropod Genomes. Zhe Qu, et al. Genome Biol Evol. 2015 Jul;7(7):1951-1959. PMC4524487, F2
Pathway figure: How Did Arthropod Sesquiterpenoids and Ecdysteroids Arise? Comparison of Hormonal Pathway Genes in Noninsect Arthropod Genomes
